1-carboxysalsoline
Rattus norvegicus, Comparative Toxicogenomics Database, MeSH C059667

1-carboxysalsoline results in decreased activity of protein:
- Comt (PMID 2490067)
